cathepsin A (carboxypeptidase C)
KEGG ortholog K13289
Symbol: CTSA, CPY
EC: 3.4.16.5

[Pathways]
Lysosome (map04142)
Renin-angiotensin system (map04614)

[Diseases]
Galactosialidosis (H00276)
Glycoproteinoses (H00422)
Brain small vessel disease (H00877)

[Functional classification]
KEGG Orthology (KO) > Brite Hierarchies > Protein families: metabolism > Peptidases and inhibitors
KEGG Orthology (KO) > Brite Hierarchies > Protein families: genetic information processing > Chaperones and folding catalysts
KEGG Orthology (KO) > Brite Hierarchies > Protein families: genetic information processing > Membrane trafficking
KEGG Orthology (KO) > Brite Hierarchies > Protein families: signaling and cellular processes > Exosome
Enzymes > 3. Hydrolases > 3.4  Acting on peptide bonds (peptidases) > 3.4.16  Serine-type carboxypeptidases > 3.4.16.5  carboxypeptidase C
Peptidases and inhibitors > Serine peptidases > Family S10
Chaperones and folding catalysts > Intramolecular chaperones > Other peptidases
Membrane trafficking > Autophagy > Chaperone mediated autophagy (CMA) > Other CMA associated proteins
Exosome > Exosomal proteins > Exosomal proteins of other body fluids (saliva and urine)

[Genes in model organisms]
Homo sapiens (human): CTSA
Mus musculus (house mouse): Ctsa
Caenorhabditis elegans (nematode): ctsa-1.2, ctsa-1.1, Y16B4A.2, ctsa-4.2
Saccharomyces cerevisiae (budding yeast): ATG42, PRC1
Rattus norvegicus (rat): Ctsa
Danio rerio (zebrafish): ctsa, si:ch211-122f10.4
Schizosaccharomyces pombe (fission yeast): cpy1

[Cross-references]
COG: COG2939
GO: 0004185

[References]
Valls LA et al. Protein sorting in yeast: the localization determinant of yeast vacuolar carboxypeptidase Y resides in the propeptide. Cell 48:887-97 (1987) PMID:3028649
Hiraiwa M. Cathepsin A/protective protein: an unusual lysosomal multifunctional protein. Cell Mol Life Sci 56:894-907 (1999) doi:10.1007/s000180050482
Wang D et al. Protective protein/cathepsin A rescues N-glycosylation defects in neuraminidase-1. Biochim Biophys Acta 1790:275-82 (2009) doi:10.1016/j.bbagen.2009.01.006
